Organism: Homo sapiens
EC: 2.7.11.1
General function: Involved in protein kinase activity
Specific function: May be involved in a signaling pathway during male germ cell development or mature sperm function. Phosphorylates CREB1 on Ser-133 and stimulates downstream signaling
Domains: Pkinase (PF00069)

## Associated metabolites
Magnesium; Adenosine triphosphate; ADP

## Gene Ontology
Function: protein kinase activity; protein serine/threonine kinase activity; ion binding; catalytic activity; transferase activity, transferring phosphorus-containing groups; kinase activity; nucleoside binding; purine nucleoside binding; adenyl nucleotide binding; transferase activity; adenyl ribonucleotide binding; binding; atp binding; magnesium ion binding; metal ion binding; cation binding
Process: metabolic process; cellular developmental process; cell differentiation; cellular metabolic process; protein amino acid phosphorylation; phosphorylation; cellular process; phosphate metabolic process; phosphorus metabolic process

## References
PMID 14702039, PMID 15489334, PMID 17525332, PMID 17344846, PMID 15964553

Protein: Testis-specific serine/threonine-protein kinase 4 (gene TSSK4, UniProt Q6SA08, HMDBP01353, locus 14q12); also called Serine/threonine-protein kinase 22E, TSK-4, TSSK-4, Testis-specific kinase 4